# CCND1
Type: protein
Organism: Homo sapiens
Identifier: P24385
Protein name: G1/S-specific cyclin-D1

Curated causal relations that act on it:
1. CYLD (Ubiquitin carboxyl-terminal hydrolase CYLD) up-regulates CCND1 (indirect).
  Evidence (PMID 16713561; Homo sapiens, skin cancer cell): Cyld was also recently shown to deubiquitylate the p50 and p52 co-activator bcl-3, leading to both cyclin d1 expression and proliferation in keratinocytes
2. NfKb-p65/p50 (complex: NFKB1, RELA) increases the expression of CCND1.
  Evidence (PMID 20219869; Homo sapiens, skeletal muscle): Importantly, NF-kB can promote the expression and stability of cyclin D1 in muscle (4, 35, 39, 132), leading to increased cell proliferation and inhibition of differentiation.
3. HDAC1 (Histone deacetylase 1) up-regulates CCND1 by binding.
  Evidence (PMID 15713663; Homo sapiens): Cyclin d1 bound hdac in vivo and preferentially physically associated with hdac1, hdac2, hdac3, and hdac5.
4. HDAC2 (Histone deacetylase 2) up-regulates CCND1 by binding.
  Evidence (PMID 15713663; Homo sapiens): Cyclin d1 bound hdac in vivo and preferentially physically associated with hdac1, hdac2, hdac3, and hdac5.
5. MAPK14 (Mitogen-activated protein kinase 14) up-regulates CCND1 by phosphorylation.
  Evidence (PMID 20626350; Homo sapiens): A large number of cytosolic proteins can be phosphorylated by p38 mapks, including phospholipase a2, the microtubule-associated protein tau, nhe-1, cyclin d1, cdk inhibitors, bcl2 family proteins, growth factor receptors or keratins
6. AP1 (complex: FOS, JUN) up-regulates CCND1 by transcriptional regulation (indirect).
  Evidence (PMID 12509763; Homo sapiens, lung cancer cell line): Substrates for ERK1/2 include nuclear proteins such as C-JUN, this leads to activation of the AP-1 transcription factor, which is made up of FOS-JUN heterodimers. As a result of stimulating these transcriptional regulators, key cell-cycle regulatory proteins, such as D-type cyclins, are expressed, which enables the cell to progress through the G1 phase of the cell-cycle.
7. CTNNB1 (Catenin beta-1) increases the expression of CCND1 by transcriptional regulation.
  Evidence (PMID 30519351; Homo sapiens, PANC-1 cell): One of the most well studied activators of CCND1 transcription is β-catenin, which could be actived by AKT signalling to inducing G1/S transition. When β-catenin is translocated from the cytoplasm to the nucleus, it forms a complex with the ternary complex factor (TCF) and/or lymphoid enhancer-binding factor (LEF) and stimulates cyclin D1 gene transcription (Fig. 4C).In agreement with the data described above, a chromatin immunoprecipitation (ChIP) assay confirmed that TNC regulates the binding of β-catenin to the TCF/LEF-binding site in the CCND1 promoter (Fig. 4C). Additionally, the β-cateninbinding activity with respect to the CCND1 promoter was much higher in TNC-overexpression PANC-1 cells than in the vector controls.
  Evidence (PMID 12589056; Homo sapiens): The resulting accumulation of beta-catenin leads to its nuclear translocation and binding to tcf/lef transcription factors to induce target genes including cyclin d1.
  Evidence (PMID 15735151; Homo sapiens, T-lymphocyte): Activated dvl binds and inhibits the phosphorylation of beta catenin by gsk3beta/alfa, blocking beta catenin degradation (fig 2?2),), so that beta catenin accumulates and translocates to the nucleus, where it interacts with the t cell specific factor (tcf)/lymphoid enhancer binding factor 1 (lef-1) transcription factor and induces the transcription of target genes such as c-jun, c-myc, and cyclin d1
8. ESR1 (Estrogen receptor) increases the expression of CCND1 by transcriptional regulation.
  Evidence (PMID 15808510; Homo sapiens, breast cancer cell): Ikkalpha in conjunction with eralpha and aib1/src-3, is important in activating the transcription of estrogen-responsive genes, including cyclin d1.
9. GH1 (Somatotropin) increases the expression of CCND1 by transcriptional regulation.
  Evidence (PMID 15665309; Homo sapiens, MCF-10A cell): Autocrine hGH increased the transcription and subsequent mRNA level and protein expression of c-Myc, Cyclin D1, and Bcl-2 in human mammary epithelial cells
10. GLI1 (Transcription activator GLI1) increases the expression of CCND1 by transcriptional regulation (indirect).
  Evidence (PMID 23074268; Homo sapiens): Canonical hh signaling plays an essential role in cell proliferation throught introduction of the genes encoding cyclin d1 and n-myc
  Evidence (PMID 19860666; Homo sapiens, breast cancer cell, lung cancer cell): GLI activators bind to GACCACCCA motif to regulate transcription of GLI1, PTCH1, PTCH2, HHIP1, MYCN, CCND1, CCND2, BCL2, CFLAR, FOXF1, FOXL1, PRDM1 (BLIMP1), JAG2, GREM1, and Follistatin
11. GLI1/GLI2 (complex: GLI1, GLI2) increases the expression of CCND1 by transcriptional regulation.
  Evidence (PMID 32766732; Homo sapiens, PANC-1 cell; GLI2 and GLI1 heterodimerize via the Zn-finger domain): GLI1 and GLI2 were shown to co-immunoprecipitate in PANC1 pancreatic cancer cells and RMS13 rhabdomyosarcoma cells. Chromatin immunoprecipitation showed that GLI1 and GLI2 occupied the same regions at the BCL2, MYCN and CCND1 promoters. Furthermore, depletion of GLI1 inhibited GLI2 occupancy at these promoters, suggesting that GLI1/GLI2 interaction is required for the recruitment of GLI2 to these sites.   RNAi knockdown of either GLI1 or GLI2 inhibited expression of many well-characterized GLI target genes (BCL2, MYCN, PTCH2, IL7 and CCND1) in PANC1 cells
12. GLI3 (Transcription activator GLI3) increases the expression of CCND1 by transcriptional regulation (indirect).
  Evidence (PMID 19860666; Homo sapiens, breast cancer cell, lung cancer cell): Gli activators bind to gaccaccca motif to regulate transcription of gli1, ptch1, ptch2, hhip1, mycn, ccnd1, ccnd2, bcl2, cflar, foxf1, foxl1, prdm1 (blimp1), jag2, grem1, and follistatin.
  Evidence (PMID 17419683; Homo sapiens): Gli activators bind to gaccaccca motif to regulate transcription of gli1, ptch1, ptch2, hhip1, mycn, ccnd1, ccnd2, bcl2, cflar, foxf1, foxl1, prdm1 (blimp1), jag2, grem1, and follistatin.
13. IMPDH2 (Inosine-5'-monophosphate dehydrogenase 2) increases the expression of CCND1 by transcriptional regulation (indirect).
  Evidence (PMID 30518405; Homo sapiens): We further demonstrated that IMPDH2 overexpression accelerated G1/S phase cell cycle transition by inducing increased expression of cyclin D1 and Ki-67 and downregulation of p21Cip1 and p27Kip1. More importantly, G1/S phase cell cycle transition was triggered by IMPDH2 through activation of AKT activity, downregulation of mTOR and FOXO1 transcriptional activity.
14. LEF1 (Lymphoid enhancer-binding factor 1) increases the expression of CCND1 by transcriptional regulation (indirect).
  Evidence (PMID 19653274; Homo sapiens): Expression of Lef-1 FL, but not the newly identified Lef-1 Deltaexon VI, induced the expression of the cell cycle regulating proteins c-myc and cyclin D1 in cooperation with beta-catenin and it enhanced cell proliferation
15. MYC (Myc proto-oncogene protein) increases the expression of CCND1 by transcriptional regulation.
  Evidence (PMID 12835716; Homo sapiens): C-myc directly activates transcription of cyclin d1, cyclin d2 and cdk4, and leads to cdk 4/6 activation
16. NCOA3 (Nuclear receptor coactivator 3) increases the expression of CCND1 by transcriptional regulation (indirect).
  Evidence (PMID 15808510; Homo sapiens, breast cancer cell): Ikkalpha in conjunction with eralpha and aib1/src-3, is important in activating the transcription of estrogen-responsive genes, including cyclin d1.
17. NOTCH (protein family: NOTCH1, NOTCH2, NOTCH4, NOTCH3) increases the expression of CCND1 by transcriptional regulation (indirect).
  Evidence (PMID 11486031; Homo sapiens): Moreover, as determined by using coimmunoprecipitation assays, each maml protein was found to be capable of forming a multiprotein complex with the intracellular domain of each notch receptor (icn1 to -4) and csl in vivo
18. NfKb-p65/p50 (complex: NFKB1, RELA) increases the expression of CCND1 by transcriptional regulation (indirect).
  Evidence (PMID 10409765; Mus musculus, C2C12 cell, myoblast, muscle, skeletal muscle): Nf-kappab regulation of cyclin d1 occurs at the transcriptional level and is mediated by direct binding of nf-kappab to multiple sites in the cyclin d1 promoter.
19. RBPJ/NOTCH (complex: NOTCH1, RBPJ, NOTCH) increases the expression of CCND1 by transcriptional regulation.
  Evidence (PMID 11486031; Homo sapiens): Using this inducible system, we show that Notchic activates transcription of the cyclin D1 gene with rapid kinetics.
20. SNAI2 (Zinc finger protein SNAI2) increases the expression of CCND1 by transcriptional regulation (indirect).
  Evidence (PMID 21044962; Homo sapiens, breast cancer cell line): knockdown of SLUG in SLUG-high breast cancer cells elevated the levels of UbcH5c while decreasing the level of cyclin D1 protein. SLUG is recruited at the E2-box sequence at the UbcH5c gene promoter along with the corepressor CtBP1 and the effector HDAC1 to silence the expression of this gene.
21. SRPK2 (SRSF protein kinase 2) increases the expression of CCND1 by transcriptional regulation (indirect).
  Evidence (PMID 19592491; Homo sapiens): Compared with control, srpk2 wild type evidently elevated cyclin d1 transcription, and the catalytic activity was lost in srpk2 kd, suggesting that kinase activity of srpk2 is required for this effect.
22. STAT3 (Signal transducer and activator of transcription 3) increases the expression of CCND1 by transcriptional regulation (indirect).
  Evidence (PMID 16510571; Homo sapiens): Mutagenesis of STAT3 binding sites within the cyclin D1 promoter and chromatin immunoprecipitation studies showed an association between STAT3 and the transcriptional regulation of the human cyclin D1 gene.
  Evidence (PMID 18177723; Mus musculus, skeletal muscle): We identified cyclin D1 as a STAT3 target gene product downregulated in satellite cells from IL-6-deficient muscle in vitro and in vivo.
23. TCF4 (Transcription factor 4) increases the expression of CCND1 by transcriptional regulation (indirect).
  Evidence (PMID 20459685; Homo sapiens): Cd2+ reduced the interaction of beta-catenin with AJ components (E-cadherin, alpha-catenin) and increased binding to the transcription factor TCF4 of the Wnt pathway, which was upregulated and translocated to the nucleus. While Wnt target genes (c-Myc, cyclin D1 and ABCB1) were up-regulated by Cd2+, electromobility shift assays showed increased TCF4 binding to cyclin D1 and ABCB1 promoter sequences with Cd2+. Overexpression of wild-type and mutant TCF4 confirmed Cd2+-induced Wnt signaling.
24. TEAD1 (Transcriptional enhancer factor TEF-1) increases the expression of CCND1 by transcriptional regulation (indirect).
  Evidence (PMID 20153295; Mus musculus, C2C12 cell, myoblast, muscle, skeletal muscle, myotube): We found that the expression of myf5 and cyclind1 remained significantly elevated upon induction of differentiation in cells that were overexpressing hyap1 s127a compared to cells transfected with wildtype hyap and empty vector;yap directly induced the transcription of ccnd1 and foxm1, in cooperation with tead transcription factor.
  Evidence (PMID 22286761; Homo sapiens): Yap directly induced the transcription of ccnd1 and foxm1, in cooperation with tead transcription factor.
25. FBXO31 (F-box only protein 31) destabilizes CCND1 by binding.
  Evidence (PMID 29343641; Homo sapiens, HEK-293T cell): FBXO31 serves as the substrate-recognition component of the SKP/Cullin/F-box protein class of E3 ubiquitin ligases and has been shown to direct degradation of pivotal cell-cycle regulatory proteins including cyclin D1 and the p53 antagonist MDM2.
26. FBXW8 (F-box/WD repeat-containing protein 8) destabilizes CCND1 by binding; target modified by phosphorylation:Thr286.
  Evidence (PMID 17205132; Homo sapiens, HCT-116 cell): We next investigated whether in vitro ubiquitination of cyclin D1 through the SCF-like (SCFL) complex FBXW8 (SKP1-CUL7-FBXW8-RBX1/SCFLFBXW8) requires phosphorylation of cyclin D1 at Thr286 (Fig. 3F). Polyubiquitination through SCFLFBXW8 was dramatically reduced by the depletion of ERK2 (lane 2). Furthermore, cyclin D1 polyubiquitination was largely prevented by the alanine-for-Thr286 substitution (T286A, lane 3), suggesting that phosphorylation of cyclin D1 at Thr286 is necessary for ubiquitination by SCFLFBXW8.
27. SKP2 (S-phase kinase-associated protein 2) destabilizes CCND1 by binding.
  Evidence (PMID 11439327; Homo sapiens, SK-UT-1B cell): We show that SK-UT-1B cells express a novel splice variant of Skp2 that localizes to the cytoplasm and that cyclin D1 ubiquitination takes place in the nucleus. We propose that the translocation of Skp2 into the nucleus is required for the ubiquitination of cyclin D1 and that the absence of the SCF(Skp2) complex in the nucleus of SK-UT-1B cells is the mechanism underlying the ubiquitination defect observed in this cell line.
28. 4-(2,6-dichlorobenzamido)-N-(piperidin-4-yl)-pyrazole-3-carboxamide (chemical) down-regulates CCND1 by chemical inhibition.
  Evidence (Other; Homo sapiens; Selleck)
29. R547 (chemical) down-regulates CCND1 by chemical inhibition.
  Evidence (Other; Homo sapiens; Selleck)
30. palbociclib (chemical) down-regulates CCND1 by chemical inhibition.
  Evidence (Other; Homo sapiens; Selleck)
31. CHUK (Inhibitor of nuclear factor kappa-B kinase subunit alpha) down-regulates CCND1 by phosphorylation at Thr286 (EEVDLACtPTDVRDV).
  Evidence (PMID 16103118; Homo sapiens): Ikkalpha regulates subcellular localization and proteolysis of cyclin d1 by phosphorylation of cyclin d1 at thr286.
32. DYRK1A (Dual specificity tyrosine-phosphorylation-regulated kinase 1A) down-regulates CCND1 by phosphorylation at Thr286 (EEVDLACtPTDVRDV).
  Evidence (PMID 24119401; Homo sapiens): Dyrk1a controls the rate of cycd1 degradation by directly phosphorylating cycd1 at thr 286 and thereby regulates the fraction of cycling cells.
33. DYRK1B (Dual specificity tyrosine-phosphorylation-regulated kinase 1B) down-regulates CCND1 by phosphorylation at Thr288 (VDLACTPtDVRDVDI).
  Evidence (PMID 17046823; Homo sapiens, HeLa cell): Further, we found that not only gsk-3beta but also dyrk1b modulates cyclin d1 subcellular localization by the phosphorylation of thr(288). These results suggest that dif-3 induces degradation of cyclin d1 through the gsk-3beta- and dyrk1b-mediated threonine phosphorylation in hela cells
  Evidence (PMID 15546868; Mus musculus, C2C12 cell, myoblast, muscle, skeletal muscle): Mirk activated mef2 not through direct phosphorylation of mef2 but by phosphorylation of its inhibitors, the class ii histone deacetylases (hdacs). Mef2 is sequestered by class ii hdacs such as hdac5 and mef2-interacting transcriptional repressor (mitr). Mirk antagonized the inhibition of mef2c by mitr, whereas kinase-inactive mirk was ineffective. Mirk phosphorylates class ii hdacs at a conserved site within the nuclear localization region, reducing their nuclear accumulation in a dose-dependent and kinase-dependent manner
34. GSK3B (Glycogen synthase kinase-3 beta) destabilizes CCND1 by phosphorylation at Thr286 (EEVDLACtPTDVRDV); regulator modified by phosphorylation:Ser9.
  Evidence (PMID 23552696; Homo sapiens): Active AKT, a common mediator of cell survival signals induced by radiation through multiple intracellular signaling pathways,11, 12 suppresses apoptosis. AKT positively regulates cyclin D1 expression through inactivation of glycogen synthase kinase 3_ (GSK3_). The AKT-mediated phosphorylation of glycogen synthase kinase 3_ on serine9 decreases its kinase activity for Thr286 of cyclin D1, which inhibits the nuclear export and the cytoplasmic proteasomal degradation of cyclin D1
35. GSK3B (Glycogen synthase kinase-3 beta) down-regulates CCND1 by phosphorylation at Thr286 (EEVDLACtPTDVRDV).
  Evidence (PMID 9832503; Homo sapiens): Phosphorylation of cyclin d1 on a single threonine residue near the carboxyl terminus (thr-286) positively regulates proteasomal degradation of d1. Now, we demonstrate that glycogen synthase kinase-3beta (gsk-3beta) phosphorylates cyclin d1 specifically on thr-286, thereby triggering rapid cyclin d1 turnover now, we demonstrate that glycogen synthase kinase-3beta (gsk-3beta) phosphorylates cyclin d1 specifically on thr-286, thereby triggering rapid cyclin d1 turnover.
  Evidence (PMID 16504004; Homo sapiens, breast cancer cell): Phosphorylation of cyclin d1 on a single threonine residue near the carboxyl terminus (thr-286) positively regulates proteasomal degradation of d1. Now, we demonstrate that glycogen synthase kinase-3beta (gsk-3beta) phosphorylates cyclin d1 specifically on thr-286, thereby triggering rapid cyclin d1 turnover now, we demonstrate that glycogen synthase kinase-3beta (gsk-3beta) phosphorylates cyclin d1 specifically on thr-286, thereby triggering rapid cyclin d1 turnover.
36. Cullin 1-RBX1-Skp1 (complex: RBX1, SKP1, CUL1) destabilizes CCND1 by polyubiquitination.
  Evidence (PMID 11439327; Homo sapiens, SK-UT-1B cell): We show that SK-UT-1B cells express a novel splice variant of Skp2 that localizes to the cytoplasm and that cyclin D1 ubiquitination takes place in the nucleus. We propose that the translocation of Skp2 into the nucleus is required for the ubiquitination of cyclin D1 and that the absence of the SCF(Skp2) complex in the nucleus of SK-UT-1B cells is the mechanism underlying the ubiquitination defect observed in this cell line.
  Evidence (PMID 17205132; Homo sapiens, HCT-116 cell): FBXW8 associates with CUL1 or CUL7 and forms a complex with SKP1 and RBX1. We next investigated whether in vitro ubiquitination of cyclin D1 through the SCF-like (SCFL) complex FBXW8 (SKP1-CUL7-FBXW8-RBX1/SCFLFBXW8) requires phosphorylation of cyclin D1 at Thr286 (Fig. 3F). Polyubiquitination through SCFLFBXW8 was dramatically reduced by the depletion of ERK2 (lane 2). Furthermore, cyclin D1 polyubiquitination was largely prevented by the alanine-for-Thr286 substitution (T286A, lane 3), suggesting that phosphorylation of cyclin D1 at Thr286 is necessary for ubiquitination by SCFLFBXW8.
37. Cullin 7-RBX1-Skp1 (complex: RBX1, SKP1, CUL7) destabilizes CCND1 by polyubiquitination; target modified by phosphorylation:Thr286.
  Evidence (PMID 17205132; Homo sapiens, HCT-116 cell): FBXW8 associates with CUL1 or CUL7 and forms a complex with SKP1 and RBX1. We next investigated whether in vitro ubiquitination of cyclin D1 through the SCF-like (SCFL) complex FBXW8 (SKP1-CUL7-FBXW8-RBX1/SCFLFBXW8) requires phosphorylation of cyclin D1 at Thr286 (Fig. 3F). Polyubiquitination through SCFLFBXW8 was dramatically reduced by the depletion of ERK2 (lane 2). Furthermore, cyclin D1 polyubiquitination was largely prevented by the alanine-for-Thr286 substitution (T286A, lane 3), suggesting that phosphorylation of cyclin D1 at Thr286 is necessary for ubiquitination by SCFLFBXW8.
38. RASSF1 (Ras association domain-containing protein 1) represses the expression of CCND1 by post transcriptional regulation (indirect).
  Evidence (PMID 12024041; Homo sapiens, NCI-H1299 cell): RASSF1A expression dramatically inhibits native cyclin D1 accumulation   Regulation of cyclin D1 accumulation by RASSF1A is independent of the cyclin D1 promoter and likely occurs through inhibition of mRNA translation.
39. hsa-miR-326 (microRNA) represses the expression of CCND1 by post transcriptional regulation (indirect).
  Evidence (PMID 25173582; Homo sapiens, U-251MG cell): The upregulation of miR-326 not only inhibited the activity of the Hh pathway but also reduced the expression of additional Hh signaling components, including GLI1, N-myc, and CyclinD1.
40. DNMT3A (DNA (cytosine-5)-methyltransferase 3A) represses the expression of CCND1 by transcriptional regulation (indirect).
  Evidence (PMID 19786833; Homo sapiens): Based on one of these publications, we here showed that the interaction of Dnmt3a with c-myc promote the specific methylation of CG dinucleotides localized in c-myc boxes of promoter regions of CDKN2a, CCND1 and TIMP2 genes. Acellular experiments corroborated and complemented these results by revealing that the specificity of consensus sequence for DNA methylation of Dnmt3a is increased in presence of c-myc.
41. LRRC4 (Leucine-rich repeat-containing protein 4) represses the expression of CCND1 by transcriptional regulation (indirect).
  Evidence (PMID 25526788; Homo sapiens, brain): LRRC4/NGL-2 can delay the cell cycle in late G1 by increasing the expression of cell cycle inhibitory molecules (p21, p27) and reducing the expression of cell cycle regulatory proteins (CyclinD1, CDK2, CyclinE, CDK4) via the inhibition of K-Ras/c-Raf/ERK/MAPK, PI-3K/AKT/NF- κB, p70S6/PKC and STAT3, and the upregulation of the JNK2/c-Jun/mp53 signaling pathway.
42. MAPK14 (Mitogen-activated protein kinase 14) represses the expression of CCND1 by transcriptional regulation (indirect).
  Evidence (PMID 8702807; Homo sapiens): This result suggests that the p38mapk cascade could be involved in the negative regulation of cyclin d1 transcription and thus antagonize the mitogen-dependent stimulation of cyclin d1 transcription mediated, at least in part, by the p42/p44mapk cascade.
43. MECP2 (Methyl-CpG-binding protein 2) represses the expression of CCND1 by transcriptional regulation (indirect).
  Evidence (PMID 15870696; Homo sapiens, MCF-7 cell): Valproate (VPA) induces silencing of the ERalpha, cyclin D1 and pS2 promoters. Chromatin immunoprecipitation (ChIP) analysis demonstrates that VPA induces recruitment of the 5-MeCpG binding protein MeCP2 to the ERalpha A promoter and also to the pS2 and cyclin D1 promoters
44. MYCT1 (Myc target protein 1) represses the expression of CCND1 by transcriptional regulation (indirect).
  Evidence (PMID 30283340; Homo sapiens): MYCT1 overexpression significantly inhibited cell proliferation, arrested cell cycle at G0/G1 phase, and downregulated the expression of cyclins D and E. Moreover, MYCT1 overexpression triggered apoptosis in AML cells, which was accompanied by enhanced cleavage of caspase-3 and -9, upregulated expression of B-cell lymphoma 2 (Bcl-2)-associated X protein (Bax), and downregulated Bcl-2.
45. SWI/SNF complex (complex: ARID1A, ACTL6A, SMARCA4, SMARCB1, ARID2, ARID1B, SMARCC2, SMARCC1, SMARCE1, SMARCD1) represses the expression of CCND1 by transcriptional regulation (indirect).
  Evidence (PMID 12138206; Homo sapiens): INI1/hSNF5 is a component of the ATP-dependent chromatin remodeling hSWI/SNF complex [.]. Our data suggest that one of the mechanisms by which INI1/hSNF5 exerts its tumor suppressor function is by mediating the cell cycle arrest due to the direct recruitment of HDAC activity to the cyclin D1 promoter thereby causing its repression and G(0)-G(1) arrest. These results together indicate that cyclin D1 is a direct target for repression by INI1/hSNF5.
46. HACE1 (E3 ubiquitin-protein ligase HACE1) destabilizes CCND1 by ubiquitination.
  Evidence (PMID 17694067; Homo sapiens): Mechanistically, the tumor-suppressor function of HACE1 is dependent on its E3 ligase activity and HACE1 controls adhesion-dependent growth and cell cycle progression during cell stress through degradation of cyclin D1.
47. UHRF2 (E3 ubiquitin-protein ligase UHRF2) destabilizes CCND1 by ubiquitination.
  Evidence (PMID 21952639; Chlorocebus aethiops, COS-7 cell): We found that NIRF directly ubiquitinated cyclins D1 and E1, as evidenced by the appearance of the tail (Fig. 4B). In summary, the above findings suggest that NIRF tightly cooperates with the core cell cycle machinery and induces G1 arrest, which is accompanied by ubiquitination of cyclins D1 and E1.
48. PRKACA (cAMP-dependent protein kinase catalytic subunit alpha) acts, with unknown effect, on CCND1 by phosphorylation at Ser234 (YRLTRFLsRVIKCDP), Ser90 (NYLDRFLsLEPVKKS).
  Evidence (PMID 8058338; in vitro): PKA phosphorylates three distinct serine residues in cyclin D1 at positions 90, 197 and 234.